Olfr403 (MGI:MGI:3030237)
Organism: Mus musculus
Type: Gene Ontology causal activity model

Annotated activities:
- Or1a1 acts causally upstream of or within sensory perception of smell [sequence orthology: PMID 14611657]
- Or1a1 acts causally upstream of or within G protein-coupled receptor signaling pathway [sequence orthology: PMID 14611657]
- Or1a1 has olfactory receptor activity [sequence orthology: PMID 14611657]
Other statements:
- Or1a1 (located in membrane) [sequence orthology: PMID 14611657]